calpain-3
EC 3.4.22.54
Class: Hydrolases > Acting on peptide bonds (peptidases) > Cysteine endopeptidases
Also called: p94; calpain p94; CAPN3; muscle calpain; calpain 3; calcium-activated neutral proteinase 3; muscle-specific calcium-activated neutral protease 3; CANP 3; calpain L3

Reaction
  Broad endopeptidase activity

Comment
  This Ca2+-dependent enzyme is found in skeletal muscle and is genetically linked to limb girdle muscular dystrophy type 2A [1,4]. The enzyme is activated by autoproteolytic cleavage of insertion sequence 1 (IS1), which allows substrates and inhibitors gain access to the active site [4]. Substrates include the protein itself [3,4] and connectin/titin [2,5]. Belongs in peptidase family C2.

Orthologs
  calpain-3 (CAPN3, K08573): human CAPN3

History
  EC 3.4.22.54 created 2007

References
  Sorimachi H et al. Molecular cloning of a novel mammalian calcium-dependent protease distinct from both m- and mu-types. Specific expression of the mRNA in skeletal muscle. J Biol Chem 264:20106-11 (1989) PMID:2555341
  Sorimachi H et al. Muscle-specific calpain, p94, responsible for limb girdle muscular dystrophy type 2A, associates with connectin through IS2, a p94-specific sequence. J Biol Chem 270:31158-62 (1995) PMID:8537379
  Rey MA and Davies PL. The protease core of the muscle-specific calpain, p94, undergoes Ca2+-dependent intramolecular autolysis. FEBS Lett 532:401-6 (2002) PMID:12482600
  Garcia Diaz BE et al. Ca2+ dependency of calpain 3 (p94) activation. Biochemistry 45:3714-22 (2006) PMID:16533054
  Ono Y et al. Suppressed disassembly of autolyzing p94/CAPN3 by N2A connectin/titin in a genetic reporter system. J Biol Chem 281:18519-31 (2006) PMID:16627476
